Signalling family: Desmosterol signalling
Organism: Homo sapiens
Source: CellChatDB v2

Ligand -> receptor pairs (+ joins subunits):
- Desmosterol (made or released through DHCR7) -> NR1H2 (non-protein signaling)
- Desmosterol (made or released through DHCR7) -> NR1H3 (non-protein signaling)

Ligand-side genes: DHCR7 (7-dehydrocholesterol reductase)
Receptor genes: NR1H2 (Oxysterols receptor LXR-beta); NR1H3 (Oxysterols receptor LXR-alpha)